# Non-histone chromosomal protein HMG-14 (HMGN1, UniProt P05114)

Organism: Homo sapiens

## Function
Binds to the inner side of the nucleosomal DNA thus altering the interaction between the DNA and the histone octamer. May be involved in the process which maintains transcribable genes in a unique chromatin conformation. Inhibits the phosphorylation of nucleosomal histones H3 and H2A by RPS6KA5/MSK1 and RPS6KA3/RSK2 (By similarity).

## Regulation
Ribosomal protein S6 kinase alpha-5 activates (+) Non-histone chromosomal protein HMG-14